4-hydroxyphenylpyruvic acid dioxygenase (4-hydroxyphenylpyruvate dioxygenase, PDS1, UniProt P93836)

Organism: Arabidopsis thaliana
Cofactors: 2 Fe2+
EC: 1.13.11.27
Copies in the complex: 2

Function
4-hydroxyphenylpyruvate dioxygenase is an enzyme in the cytosol that catalyzes a reaction in the plastoquinol-9 biosynthesis pathway whereby 4-hydroxyphenylpyruvate is converted into homogentisate. 4-hydroxyphenylpyruvate dioxygenase is a homodimer and requires Fe2+ as a cofactor.

Reactions catalysed
4-Hydroxyphenylpyruvic acid + Oxygen => Carbon dioxide + Homogentisic acid